3-hydroxy-docosapentaenoyl-CoA (cpd28754) in ModelSEED biochemistry

formula C43H64N7O18P3S, charge -4, mass 1091.996; SMILES CC/C=C\C/C=C\C/C=C\C/C=C\C/C=C\CCC[C@@H](O)CC(=O)SCCNC(=O)CCNC(=O)[C@H](O)C(C)(C)COP(=O)([O-])OP(=O)([O-])OC[C@H]1O[C@@H](n2cnc3c(N)ncnc32)[C@H](O)[C@@H]1OP(=O)([O-])[O-]; InChIKey KIDYDCLNVXONEF-PYBSMVOOSA-J

Synonyms: (3R)-hydroxy-(7Z,10Z,13Z,16Z,19Z)-docosapentaenoyl-CoA; (3R,5Z,8Z,11Z,14Z,17Z)-3-hydroxydocosa-5,8,11,14,17-pentaenoyl-CoA; (3R,5Z,8Z,11Z,14Z,17Z)-3-hydroxydocosapentaenoyl-CoA; (3R,7Z,10Z,13Z,16Z,19Z)-3-hydroxydocosapentaenoyl-coenzyme A(4-); (R)-3-OH-C22:5(omega-3)-CoA(4-); (R)-3-hydroxy-(7Z,10Z,13Z,16Z,19Z)-docosapentaenoyl-CoA(4-); (R)-3-hydroxy-(7Z,10Z,13Z,16Z,19Z)-docosapentaenoyl-coenzyme A(4-); 3'-phosphonatoadenosine 5'-{3-[(3R)-3-hydroxy-4-({3-[(2-{[(3R,7Z,10Z,13Z,16Z,19Z)-3-hydroxydocosa-7,10,13,16,19-pentaenoyl]sulfanyl}ethyl)amino]-3-oxopropyl}amino)-2,2-dimethyl-4-oxobutyl] diphosphate}

MetaCyc CPD-14424; ChEBI 76460

Formed in:
- H+ + NADH-P-OR-NOP + 3-oxo-docosapentaenoyl-CoA <=> NAD-P-OR-NOP + 3-hydroxy-docosapentaenoyl-CoA (rxn28224, EC 1.1.1.100)
- NADPH + H+ + 3-oxo-docosapentaenoyl-CoA <=> NADP + 3-hydroxy-docosapentaenoyl-CoA (rxn37627, EC 1.1.1.100)
- NADH + H+ + 3-oxo-docosapentaenoyl-CoA <=> NAD + 3-hydroxy-docosapentaenoyl-CoA (rxn37628, EC 1.1.1.100)
Consumed in:
- 3-hydroxy-docosapentaenoyl-CoA <=> H2O + docosapentaenoyl-2-enoyl-CoA (rxn28227, EC 4.2.1.-)